HARS1 (Homo sapiens): relations recorded in Comparative Toxicogenomics Database
This database curates links between chemicals and genes. Its gene-to-gene pairs are inferred by rule, often only because both genes are linked to the same chemical, so the cited papers may not show a direct effect.

HARS1 has its state changed by ABCC1 [PMID 12018890, 23052202, 26598702]; AQP9 [PMID 15336539, 16968895, 19100828, 23563754, 25953102, 26598702]; CSF3 [PMID 22940758, 26598702]; OGA; SLC2A1 [PMID 17064664, 26598702].
HARS1 is affected by 4,4'-sulfonyldiphenol [PMID 34186270]; Arsenic Trioxide [PMID 26598702]; Bisphenol B [PMID 34186270]; Selenium [PMID 19244175]; Vitamin E [PMID 19244175]; acrolein [PMID 32699268]; all-trans-retinoic acid [PMID 33167477]; alpha-pinene [PMID 32699268]; aristolochic acid A [PMID 33212167]; benzatropine [PMID 34122009]; bisphenol A [PMID 31601247, 34186270, 37567409]; bisphenol F [PMID 34186270]; cadmium atom [PMID 35301059]; chloropicrin [PMID 26352163]; clozapine [PMID 34122009]; copper(II) sulfate [PMID 19549813]; cyclosporin A [PMID 25562108]; doxorubicin [PMID 29803840]; enzyme inhibitor [PMID 23301498]; haloperidol [PMID 34122009]; ionomycin [PMID 15477007]; ivermectin [PMID 32959892]; ozone [PMID 32699268]; phorbol 13-acetate 12-myristate [PMID 15477007]; pyrrolidine dithiocarbamate [PMID 15477007].
HARS1 is affected by ribonucleotide; sodium arsenite [PMID 34032870]; valproic acid [PMID 23179753, 25979313, 29154799]; volatile organic compound [PMID 32699268].